A biochemical reaction

## Equation
Acetyl-CoA + G13037 <=> CoA + G13038

## Compounds
* CoA (C00010, C21H36N7O16P3S)
* Acetyl-CoA (C00024, C23H38N7O17P3S)

## Pathways
* Glycosaminoglycan degradation (map00531)
* Metabolic pathways (map01100)

## Modules
* Heparan sulfate degradation (M00078)

The reaction described above: acetyl-CoA:heparan-alpha-D-glucosaminide N-acetyltransferase
KEGG reaction R07815

## Enzymes
* heparan-alpha-glucosaminide N-acetyltransferase (EC 2.3.1.78)

## Orthologs
* heparan-alpha-glucosaminide N-acetyltransferase (HGSNAT, K10532): human HGSNAT; Arabidopsis AT5G27730
